N,N-dimethylaniline
Homo sapiens, Comparative Toxicogenomics Database, MeSH C015157

N,N-dimethylaniline analog results in decreased expression of protein:
- AXIN2, MYC, PYGO2, TCF7L2 (PMID 21291235)

N,N-dimethylaniline analog results in decreased expression of mRNA:
- TCF7L2 (PMID 21291235)

Interactions in context:
- CYP2A13 gene polymorphism inhibits the reaction [CYP2A13 protein results in increased metabolism of N,N-dimethylaniline] (PMID 18669584, 18669584)
- CYP2A13 protein results in increased metabolism of N,N-dimethylaniline (PMID 18669584)

Effects on cell and tissue processes:
- N,N-dimethylaniline analog results in decreased cell population proliferation, in Colon, Tumor Cells, Cultured (PMID 21291235)
